sordarial biosynthetic gene cluster (FunBGCs FBGC00193)

Organism: Neurospora crassa OR74A
Core enzymes: HR-PKS

Genes, in cluster order
- srdK (NCU02927; XP_965609.1; 540 aa, -): FAD-linked oxidoreductase SrdK
- NCU16468 (XP_011393431.1; 107 aa, +): hypothetical protein NCU16468
- srdI (NCU02926; XP_965608.1; 500 aa, +): FAD-linked oxidoreductase SrdI
- srdH (NCU02925; XP_965607.1; 448 aa, -): FAD-dependent monooxygenase SrdH
- srdG (NCU02924; XP_965606.1; 342 aa, -): alpha/beta hydrolase SrdG
- srdF (NCU02923; XP_965605.1; 254 aa, -): short-chain dehydrogenase/reductase SrdF
- srdE (NCU02922; XP_965604.1; 290 aa, +): short-chain dehydrogenase/reductase SrdE
- srdD (NCU02921; XP_965603.1; 196 aa, -): cupin domain-containing protein SrdD
- srdC (NCU02920; XP_965602.3; 272 aa, -): short-chain dehydrogenase/reductase SrdC
- srdB (NCU02919; XP_965601.1; 196 aa, +): cupin domain-containing protein SrdB
- srdA (NCU02918; XP_965600.1; 2382 aa, +): polyketide synthase SrdA
- srdJ (NCU02917; XP_965599.2; 233 aa, +): methyltransferase SrdJ

References: PMID 30908040, doi:10.1021/acs.jnatprod.8b00983